ATP6V0E2: pathway-derived functional interactions
Reactome functional interaction network. Organism: Homo sapiens.

ATP6V0E2 is acted on by [activation] CASTOR1, CASTOR2, FLCN, FNIP1, FNIP2, SAMTOR, SESN1, SESN2.
ATP6V0E2 is functionally linked, without direction, to [activation, inhibition] DEPDC5, ITFG2, KICS2, KPTN, MIOS, NPRL2, NPRL3, SEC13, SEH1L, SZT2, WDR24, WDR59.
ATP6V0E2 is functionally linked, without direction, to [same complex, shared input] ATP6AP1, MLST8, MTOR, RHEB, RPTOR, SLC38A9.
ATP6V0E2 is functionally linked, without direction, to [same complex] ATP6V0A1, ATP6V0A2, ATP6V0A4, ATP6V0B, ATP6V0C, ATP6V0D1, ATP6V0D2, ATP6V0E1, ATP6V1A, ATP6V1B1, ATP6V1B2, ATP6V1C1, ATP6V1C2, ATP6V1D, ATP6V1E1, ATP6V1E2, ATP6V1F, ATP6V1G1, ATP6V1G2, ATP6V1G3, ATP6V1H, LAMTOR1, LAMTOR2, LAMTOR3, LAMTOR4, LAMTOR5, RRAGA, RRAGB, RRAGC, RRAGD, TCIRG1.
ATP6V0E2 is inhibited by (-) [inhibition] SH3BP4.